A biochemical reaction

Equation
Phytoceramide + 2 Ferrocytochrome b5 + Oxygen + 2 H+ <=> (4R,8E)-4-Hydroxysphing-8-enine ceramide + 2 Ferricytochrome b5 + 2 H2O

Compounds
* H2O (C00001, H2O)
* Oxygen (C00007, O2)
* H+ (C00080, H)
* Ferricytochrome b5 (C00996)
* Ferrocytochrome b5 (C00999)
* Phytoceramide (C12145, C19H38NO4R)
* (4R,8E)-4-Hydroxysphing-8-enine ceramide (C21024, C19H36NO4R)

Substrate-product pairs
* Phytoceramide / (4R,8E)-4-Hydroxysphing-8-enine ceramide (RC00917)

This reaction is (4R)-4-hydroxysphinganine ceramide,ferrocytochrome b5:oxygen oxidoreductase (8,9-trans-dehydrogenating).
KEGG reaction R11009

Enzymes
* sphingolipid 8-(E/Z)-desaturase (EC 1.14.19.29)

Cross-references
* RHEA: 46271
